Organism: Homo sapiens
Source: DisGeNet, disease

Members (12):
- CACNA1S, FBLN5, IFT80, IGF1R, MAPT, MECP2, MGME1, OPRM1, PDYN, PLAT, SLC23A1, TRH

Category: Respiratory Failure